1-chloro-4-(2,2-dichloro-1-(4-chlorophenyl)ethenyl)-3-(methylsulfonyl)benzene
Sus scrofa, Comparative Toxicogenomics Database, MeSH C055238

1-chloro-4-(2,2-dichloro-1-(4-chlorophenyl)ethenyl)-3-(methylsulfonyl)benzene results in increased expression of mRNA:
- AKR1C4, CYP51, FTL, HMGCR, HSD17B1 (PMID 23333615)

1-chloro-4-(2,2-dichloro-1-(4-chlorophenyl)ethenyl)-3-(methylsulfonyl)benzene results in decreased expression of mRNA:
- CYP11A1, CYP19A1, HSD3B (PMID 23333615)

Interactions in context:
- [1-chloro-4-(2,2-dichloro-1-(4-chlorophenyl)ethenyl)-3-(methylsulfonyl)benzene co-treated with LHB protein] results in decreased expression of CYB5A mRNA (PMID 23333615)
- [1-chloro-4-(2,2-dichloro-1-(4-chlorophenyl)ethenyl)-3-(methylsulfonyl)benzene co-treated with LHB protein] results in decreased expression of CYP11A1 mRNA (PMID 23333615)
- [1-chloro-4-(2,2-dichloro-1-(4-chlorophenyl)ethenyl)-3-(methylsulfonyl)benzene co-treated with LHB protein] results in decreased expression of CYP11B1 mRNA (PMID 23333615)
- [1-chloro-4-(2,2-dichloro-1-(4-chlorophenyl)ethenyl)-3-(methylsulfonyl)benzene co-treated with LHB protein] results in decreased expression of CYP17A1 mRNA (PMID 23333615)
- [1-chloro-4-(2,2-dichloro-1-(4-chlorophenyl)ethenyl)-3-(methylsulfonyl)benzene co-treated with LHB protein] results in decreased expression of CYP19A1 mRNA (PMID 23333615)
- [1-chloro-4-(2,2-dichloro-1-(4-chlorophenyl)ethenyl)-3-(methylsulfonyl)benzene co-treated with LHB protein] results in increased expression of HMGCR mRNA (PMID 23333615)
- [1-chloro-4-(2,2-dichloro-1-(4-chlorophenyl)ethenyl)-3-(methylsulfonyl)benzene co-treated with LHB protein] results in increased expression of HSD17B4 mRNA (PMID 23333615)
- [1-chloro-4-(2,2-dichloro-1-(4-chlorophenyl)ethenyl)-3-(methylsulfonyl)benzene co-treated with LHB protein] results in decreased expression of HSD3B mRNA (PMID 23333615)
- [1-chloro-4-(2,2-dichloro-1-(4-chlorophenyl)ethenyl)-3-(methylsulfonyl)benzene co-treated with LHB protein] results in increased expression of STAR mRNA (PMID 23333615)
